Gclc (MGI:MGI:104990)
Organism: Mus musculus
Type: Gene Ontology causal activity model

Annotated activities:
- Gclc has glutamate-cysteine ligase activity [direct assay: PMID 10966520]
- Gclc has glutamate-cysteine ligase activity; occurs in liver [direct assay: PMID 12384496]
- Gclc acts causally upstream of or within regulation of mitochondrial depolarization [genetic interaction: PMID 15288121]
- Gclc acts causally upstream of or within positive regulation of proteasomal ubiquitin-dependent protein catabolic process [mutant phenotype: PMID 17189825]
- Gclc acts causally upstream of or within response to xenobiotic stimulus [mutant phenotype: PMID 17189825]
- Gclc acts causally upstream of or within negative regulation of extrinsic apoptotic signaling pathway [genetic interaction: PMID 15288121]
- Gclc acts causally upstream of or within L-ascorbic acid metabolic process (occurs in liver) [mutant phenotype: PMID 11118286]
- Gclc acts causally upstream of or within response to arsenic-containing substance [mutant phenotype: PMID 17189825]
- Gclc acts causally upstream of or within glutathione biosynthetic process [mutant phenotype: PMID 10805773]
- Gclc acts causally upstream of or within negative regulation of mitochondrial outer membrane permeabilization involved in apoptotic signaling pathway [genetic interaction: PMID 15288121]
- Gclc acts causally upstream of or within negative regulation of protein ubiquitination [mutant phenotype: PMID 17189825]
- Gclc acts causally upstream of or within glutathione metabolic process (occurs in liver) [mutant phenotype: PMID 11118286]
- Gclc has protein binding; input Gclm [physical interaction: PMID 12384496]
Other statements:
- Gclc (located in cytosol) [direct assay: PMID 12384496]
- Gclc (part of glutamate-cysteine ligase complex) [direct assay: PMID 12384496]